Pathway figure: Essential Role of the Zinc Transporter ZIP9/SLC39A9 in Regulating the Activations of Akt and Erk in B-Cell Receptor Signaling Pathway in DT40 Cells
Paper: Essential Role of the Zinc Transporter ZIP9/SLC39A9 in Regulating the Activations of Akt and Erk in B-Cell Receptor Signaling Pathway in DT40 Cells. Masanari Taniguchi, et al. PLoS One. 2013;8(3):e58022. PMC3591455, Figure 5
Candidate Homo sapiens genes, from OCR of the figure and alias matching: CD19, LYN, BLNK, GRB2, SYK, BTK

Caption: It is the proposed mechanism of Zn-induced PTPase inhibition by ZIP9, which leads to the activation of B cell receptor signaling in DT40 cells. Intracellular zinc is incorporated into the Golgi by ZnT5/6/7. Zinc is released as induced by ZIP9 into the cytosol from the Golgi, which in turn inhibits PTPase activity and induces the phosphorylation of Akt and ERK probably indirectly by regulating upstream components of the signal transduction.
